ARL4D: innate immunity interactions
Curated in InnateDB. Organism: Homo sapiens.

- APP physically associates with ARL4D (physical association). protein array, PMID 21832049